Isopentenyl diphosphate biosynthesis via DXP pathway in Herminiimonas arsenicoxydans

Class: Isoprenoid biosynthesis

Sub-pathway: isopentenyl diphosphate from 1-deoxy-D-xylulose 5-phosphate
Step 1 of 6: 1-deoxy-D-xylulose 5-phosphate reductoisomerase, gene dxr (HEAR1341), UniProt A4G4S7, EC 1.1.1.267
  1-deoxy-D-xylulose 5-phosphate + NADPH + H(+) => 2-C-methyl-D-erythritol 4-phosphate + NADP(+) [RHEA:13717]
  Cofactors: Mg(2+), Mn(2+)
  Evidence for the pathway: by sequence model
Step 3 of 6: 4-diphosphocytidyl-2-C-methyl-D-erythritol kinase, gene ispE (HEAR2892), UniProt A4G919, EC 2.7.1.148
  4-CDP-2-C-methyl-D-erythritol + ATP = 4-CDP-2-C-methyl-D-erythritol 2-phosphate + ADP + H(+) [RHEA:18437]
  Function: Catalyzes the phosphorylation of the position 2 hydroxy group of 4-diphosphocytidyl-2C-methyl-D-erythritol.
  Evidence for the pathway: by sequence model
